Oxidative Phosphorylation in Saccharomyces cerevisiae
Subsystem of Herrgård2008_MetabolicNetwork_Yeast (BioModels MODEL0072364382), a genome-scale metabolic model of Saccharomyces cerevisiae. It holds 34 reactions.

- 3 H+ [cytoplasm] + ADP [Golgi] + Phosphate [Golgi] ⇌ ATP [Golgi] + 2 H+ [Golgi] + H2O [Golgi]. ATP synthase, Golgi Apparatus (EC 3.6.3.14), no gene assigned.
- 3 H+ [cytoplasm] + ADP [mitochondrion] + Phosphate [mitochondrion] ⇌ ATP [mitochondrion] + 2 H+ [mitochondrion] + H2O [mitochondrion]. ATP synthase, mitochondrial (EC 3.6.3.14), no gene assigned. PMID 6223276.
- 3 H+ [cytoplasm] + ADP [vacuole] + Phosphate [vacuole] ⇌ ATP [vacuole] + 2 H+ [vacuole] + H2O [vacuole]. ATP synthase, vacuole (EC 3.6.3.14), no gene assigned. PMID 9030535.
- Formate [cytoplasm] + H+ [cytoplasm] + Ubiquinone-6 [mitochondrion] ⇌ CO2 [cytoplasm] + Ubiquinol-6 [mitochondrion]. formate  dehydrogenase, cytosolic/mitochondrial, no gene assigned. PMID 11921099.
- Reduced FMN + Fumarate ⇌ FMN + Succinate in the cytoplasm. fumarate reductase fmn (EC 1.3.1.6), no gene assigned.
- Fumarate + H2O ⇌ L-Malate in the cytoplasm. fumarase (EC 4.2.1.2), no gene assigned. PMID 11585823.
- L-Malate + Nicotinamide adenine dinucleotide ⇌ H+ + Nicotinamide adenine dinucleotide - reduced + Oxaloacetate in the cytoplasm. malate dehydrogenase (EC 1.1.1.37), no gene assigned. PMID 11914276.
- L-Malate + Nicotinamide adenine dinucleotide ⇌ H+ + Nicotinamide adenine dinucleotide - reduced + Oxaloacetate in the peroxisome. malate dehydrogenase, peroxisomal (EC 1.1.1.37), no gene assigned. PMID 9175438.
- H+ [cytoplasm] + Nicotinamide adenine dinucleotide - reduced [cytoplasm] + Ubiquinone-6 [mitochondrion] ⇌ Nicotinamide adenine dinucleotide [cytoplasm] + Ubiquinol-6 [mitochondrion]. NADH dehydrogenase, cytosolic/mitochondrial (EC 1.6.5.3), no gene assigned. PMID 9733747.
- 2.5 H+ [mitochondrion] + Nicotinamide adenine dinucleotide - reduced [mitochondrion] + Ubiquinone-6 [mitochondrion] ⇌ 1.5 H+ [cytoplasm] + Nicotinamide adenine dinucleotide [mitochondrion] + Ubiquinol-6 [mitochondrion]. NADH:ubiquinone oxidoreductase (EC 1.6.5.3), no gene assigned.
- H2O + Diphosphate ⇌ H+ + 2 Phosphate in the cytoplasm. inorganic diphosphatase (EC 3.6.1.1), no gene assigned. PMID 8224193.
- H2O + Diphosphate ⇌ H+ + 2 Phosphate in the mitochondrion. inorganic diphosphatase (EC 3.6.1.1), no gene assigned. PMID 1648084.
- Flavin adenine dinucleotide reduced + Ubiquinone-6 ⇌ Flavin adenine dinucleotide oxidized + Ubiquinol-6 in the mitochondrion. succinate dehydrogenase (ubiquinone-6), mitochondrial (EC 1.3.5.1), no gene assigned.
- 3 H+ [cytoplasm] + ADP [mitochondrion] + Phosphate [mitochondrion] ⇌ ATP [mitochondrion] + 2 H+ [mitochondrion] + H2O [mitochondrion]. ATP synthase, mitochondrial (EC 3.6.3.14), no gene assigned. PMID 6223276.
- H+ [cytoplasm] + Nicotinamide adenine dinucleotide - reduced [cytoplasm] + Ubiquinone-6 [mitochondrion] ⇌ Nicotinamide adenine dinucleotide [cytoplasm] + Ubiquinol-6 [mitochondrion]. NADH dehydrogenase, cytosolic/mitochondrial (EC 1.6.5.3), no gene assigned. PMID 9733747.
- Flavin adenine dinucleotide reduced + Ubiquinone-6 ⇌ Flavin adenine dinucleotide oxidized + Ubiquinol-6 in the mitochondrion. succinate dehydrogenase (ubiquinone-6), mitochondrial (EC 1.3.5.1), no gene assigned.
- Flavin adenine dinucleotide reduced + Ubiquinone-6 ⇌ Flavin adenine dinucleotide oxidized + Ubiquinol-6 in the mitochondrion. succinate dehydrogenase (ubiquinone-6), mitochondrial (EC 1.3.5.1), no gene assigned.
- Flavin adenine dinucleotide reduced + Ubiquinone-6 ⇌ Flavin adenine dinucleotide oxidized + Ubiquinol-6 in the mitochondrion. succinate dehydrogenase (ubiquinone-6), mitochondrial (EC 1.3.5.1), no gene assigned.
- 2 H+ + Hydrogen peroxide + 2 Ferrocytochrome c ⇌ 2 H2O + 2 Ferricytochrome c in the mitochondrion. Ferrocytochrome-c:hydrogen-peroxide oxidoreductase (EC 1.11.1.5), no gene assigned.
- 6 H+ [mitochondrion] + O2 [mitochondrion] + 4 Ferrocytochrome c [mitochondrion] ⇌ 2 H+ [cytoplasm] + 2 H2O [mitochondrion] + 4 Ferricytochrome c [mitochondrion]. Ferrocytochrome-c:oxygen oxidoreductase (EC 1.9.3.1), no gene assigned.
- 1.5 H+ [mitochondrion] + Ubiquinol-6 [mitochondrion] + 2 Ferricytochrome c [mitochondrion] ⇌ 3.5 H+ [cytoplasm] + Ubiquinone-6 [mitochondrion] + 2 Ferrocytochrome c [mitochondrion]. Ubiquinol:ferricytochrome-c oxidoreductase (EC 1.10.2.2), no gene assigned.
- 2 H+ + Hydrogen peroxide + 2 Ferrocytochrome c ⇌ 2 H2O + 2 Ferricytochrome c in the mitochondrion. Ferrocytochrome-c:hydrogen-peroxide oxidoreductase (EC 1.11.1.5), no gene assigned.
- 6 H+ [mitochondrion] + O2 [mitochondrion] + 4 Ferrocytochrome c [mitochondrion] ⇌ 2 H+ [cytoplasm] + 2 H2O [mitochondrion] + 4 Ferricytochrome c [mitochondrion]. Ferrocytochrome-c:oxygen oxidoreductase (EC 1.9.3.1), no gene assigned.
- 6 H+ [mitochondrion] + O2 [mitochondrion] + 4 Ferrocytochrome c [mitochondrion] ⇌ 2 H+ [cytoplasm] + 2 H2O [mitochondrion] + 4 Ferricytochrome c [mitochondrion]. Ferrocytochrome-c:oxygen oxidoreductase (EC 1.9.3.1), no gene assigned.
- 6 H+ [mitochondrion] + O2 [mitochondrion] + 4 Ferrocytochrome c [mitochondrion] ⇌ 2 H+ [cytoplasm] + 2 H2O [mitochondrion] + 4 Ferricytochrome c [mitochondrion]. Ferrocytochrome-c:oxygen oxidoreductase (EC 1.9.3.1), no gene assigned.
- 1.5 H+ [mitochondrion] + Ubiquinol-6 [mitochondrion] + 2 Ferricytochrome c [mitochondrion] ⇌ 3.5 H+ [cytoplasm] + Ubiquinone-6 [mitochondrion] + 2 Ferrocytochrome c [mitochondrion]. Ferrocytochrome-c:oxygen oxidoreductase (EC 1.10.2.2), no gene assigned.
- Reduced FMN + Fumarate ⇌ FMN + Succinate in the mitochondrion. fumarate reductase fmn mitochondrial, no gene assigned.
- Flavin adenine dinucleotide reduced + Fumarate ⇌ Flavin adenine dinucleotide oxidized + Succinate in the mitochondrion. fumarate reductase, no gene assigned. PMID 9587404.
- Flavin adenine dinucleotide oxidized + Succinate ⇌ Flavin adenine dinucleotide reduced + Fumarate in the mitochondrion. succinate dehydrogenase (EC 1.3.5.1), no gene assigned. PMID 9929002.
- Fumarate + H2O ⇌ L-Malate in the mitochondrion. fumarase, mitochondrial (EC 4.2.1.2), no gene assigned. PMID 9627400.
- L-Malate + Nicotinamide adenine dinucleotide ⇌ H+ + Nicotinamide adenine dinucleotide - reduced + Oxaloacetate in the mitochondrion. malate dehydrogenase, mitochondrial (EC 1.1.1.37), no gene assigned. PMID 9175438.
- Flavin adenine dinucleotide oxidized + Succinate ⇌ Flavin adenine dinucleotide reduced + Fumarate in the mitochondrion. succinate dehydrogenase (EC 1.3.5.1), no gene assigned. PMID 9929002.
- Flavin adenine dinucleotide oxidized + Succinate ⇌ Flavin adenine dinucleotide reduced + Fumarate in the mitochondrion. succinate dehydrogenase (EC 1.3.5.1), no gene assigned. PMID 9929002.
- Flavin adenine dinucleotide oxidized + Succinate ⇌ Flavin adenine dinucleotide reduced + Fumarate in the mitochondrion. succinate dehydrogenase (EC 1.3.5.1), no gene assigned. PMID 9929002.